# USP40
Organism: Homo sapiens
Identifier: Q9NVE5
Protein name: Ubiquitin carboxyl-terminal hydrolase 40

Regulation collected from pathway and interaction resources:
1. AR (Androgen receptor) regulates transcription of USP40 [HTRIdb; PMID 20610535]

Intercellular roles and location: intracellular